A lipid-related gene of Drosophila melanogaster (LIPID MAPS Proteome Database).

Catalytic Activity: (7E,9E,11Z,14Z)-(5S,6S)-5,6-epoxyicosa- 7,9,11,14-tetraenoate + H(2)O = (6Z,8E,10E,14Z)-(5S,12R)-5,12- dihydroxyicosa-6,8,10,14-tetraenoate.
Cofactor: Note=Binds 1 zinc ion per subunit. ;
Pathway: Lipid metabolism; leukotriene B4 biosynthesis.
Similarity: Belongs to the peptidase M1 family.
Subcellular Location: Cytoplasm .
GO function: leukotriene-A4 hydrolase activity (IEA); metallopeptidase activity (IEA); zinc ion binding (IEA)
GO process: leukotriene biosynthetic process (IEA)
GO component: cytoplasm (IEA)
Domains: Armadillo-type fold; Leukotriene A4 hydrolase; Peptidase M1, alanine aminopeptidase/leukotriene A4 hydrolase; Peptidase M1, leukotriene A4 hydrolase, aminopeptidase C-terminal; Peptidase M1, membrane alanine aminopeptidase, N-terminal

The entry described above is CG10602, CG10602 gene product from transcript CG10602-RE (Drosophila melanogaster).